Steroid biosynthesis in Saccharomyces cerevisiae S288C
Subsystem of Smallbone2013 - Yeast metabolic model with modular rate law, merged with Pritchard 2002 (BioModels BIOMD0000000473), a genome-scale metabolic model of Saccharomyces cerevisiae S288C. It holds 8 reactions.
The model assigns no subsystems; reactions are grouped by the KEGG pathway of their KEGG reaction, so a group may be only a fragment of its pathway.

1. C-3 sterol keto reductase (4-methylzymosterol)
   3-dehydro-4-methylzymosterol + NADPH ⇌ 4alpha-methylzymosterol + NADP(+)  (cell)

2. C-14 sterol reductase
   4,4-dimethyl-5alpha-cholesta-8,14,24-trien-3beta-ol + NADPH ⇌ 14-demethyllanosterol + NADP(+)  (cell)

3. C-4 sterol methyl oxidase (4,4-dimethylzymosterol)
   14-demethyllanosterol + 3 NADPH + 3 oxygen ⇌ 4beta-methylzymosterol-4alpha-carboxylic acid + 3 NADP(+)  (cell)

4. C-s24 sterol reductase
   ergosta-5,7,22,24(28)-tetraen-3beta-ol + NADPH ⇌ ergosterol + NADP(+)  (cell)

5. cytochrome P450 lanosterol 14-alpha-demethylase (NADP)
   lanosterol + 3 NADPH + 3 oxygen ⇌ 4,4-dimethyl-5alpha-cholesta-8,14,24-trien-3beta-ol + formate + 3 NADP(+)  (cell)

6. lanosterol synthase
   (S)-2,3-epoxysqualene ⇌ lanosterol  (cell)

7. S-adenosyl-methionine delta-24-sterol-c-methyltransferase
   S-adenosyl-L-methionine + zymosterol ⇌ fecosterol + S-adenosyl-L-homocysteine  (cell)

8. C-8 sterol isomerase
   fecosterol ⇌ episterol  (cell)